# CitT regulon

Organism: Bacillus licheniformis DSM 13
Source: RegPrecise 3
Regulator type: Transcription factor
Regulation mode: activator
Size: 1 genes in 1 operons
Method: comparative genomics reconstruction; positions are relative to the first gene's start codon

Regulated operons:
- citM. Site: TGGTCAAAAAGAACAAAA at -158 (score 4). Genes: citM (BLi00221): Mg(2+) Citrate transporter (TC 2.A.11.1.1).

Biological process: Citrate utilization
Effector: Citrate
Regulator family: CitB
Regulator locus tag: BLi00224
Regulog: CitT - Bacillales
